Pathway figure: Applications of DRS
Paper: A next-generation dual-recombinase system for time and host specific targeting of pancreatic cancer. Nina Schönhuber, et al. Nat Med. ;20(11):1340-1347. PMC4270133, F5
Candidate Homo sapiens genes, from OCR of the figure and alias matching: PDX1, KRAS, TAM

Caption: Applications of DRS. Stroma-rich PDAC tumors can be induced by Pdx1-Flp– mediated activation of an FRT-stop-FRT (FSF) silenced oncogenic KrasG12D allele in the pancreas. Middle, secondary genetic manipulation of tumor cells in the Flp lineage can be achieved by a FSF-silenced latent CreERT2 allele (FSF-R26CAG-CreERT2). CreERT2 can be activated by tamoxifen treatment at any time point during tumor formation and progression to recombine floxed sequences. In this way it is possible to model and analyze multistep carcinogenesis, manipulate tumor subpopulations, validate therapeutic targets in established tumors and analyze resistance mechanisms by genetic approaches. The use of various Flp driver lines or a Flp-expressing virus allows expression of oncogenic KrasG12D or any other Flp-FRT-regulated oncogene or tumor suppressor in various different tissue and cell types. Left, use of a CreERT2 deleter allele, which is expressed from the Rosa26 locus under the control of the CAG promoter in all cells of the body, allows whole-organism, time-specific deletion of a target or pathway, making it possible to mimic drug treatment and thus evaluate its value as a drug target for therapy of established PDAC. Right, Cre driver lines and expression models can be used to target subpopulations of the tumor microenvironment, such as fibroblasts (orange), stellate cells (yellow), endothelial cells, pericytes, adipocytes and mast cells (blue), as well as other immune cells. In addition, metastasis target organs and the metastatic niche and other host factors, tissues and cells can be genetically manipulated.
